Regulated operon: spoIIM
Organism: Bacillus subtilis 168
Source: DBTBS 4.1

Genes
Genes Synonyms Direction Genome position Function COG ID
spoIIM
- 2450403..2451047 COG1300S

Operon evidence: Northern blotting
Reference: Smith K & Youngman P (1993), BSORF

Promoters

Binding factor Regulation Location Absolute position Binding seq.(cis-element) Experimental evidence
SigE Promoter -36:+6 2451078..2451119 AAGGGCATGTTTTTCTGTTTCTTTCATACAATCTATTAAATC Smith K, et al. (1993): RG DB PE RO, in-vitro transcription, OV
YlbO Negative ND ND ND Eichenberger P, et al. (2004): AR DB RG

Terminator

No Data
